NalC (nalC, PA3721)

Organism: Pseudomonas aeruginosa PAO1
Location: Cytoplasmic
General function: negative regulation of transporter activity, negative regulation of transcription, DNA-templated, negative regulation of transporter activity, negative regulation of transmembrane transport
Specific function: transcription regulatory region DNA binding, DNA binding, transcription regulatory region sequence-specific DNA binding